# cspA

Organism: Escherichia coli K-12 MG1655
Source: RegulonDB 14.5
Location: 3720049-3720261, forward strand
Promoter sequences: the transcription start is the capital letter

Genes in order:
1. cspA (b3556): cold shock protein CspA

Transcription units:
- cspA, from promoter cspAp1 (sigma70), start -160 from cspA, sequence aatcataaatatgaaaaataattgttgcatcacccgccaatgcgtggcttaatgcacatcAacggtttgacgtacagacca; activated by Fis; repressed by H-NS, ppGpp; ends at a mapped terminator. Strong evidence, PMID 11741997, 17416651, 9044269, 16515535, 22830299.
- cspA, from promoter cspAp2 (sigma70), start -109 from cspA, sequence atgcacatcaacggtttgacgtacagaccattaaagcagtgtagtaaggcaagtcccttcAagagttatcgttgatacccc; ends at a mapped terminator. Strong evidence, PMID 11741997, 17416651, 9044269, 31540875, 16515535, 22830299.
